Amino sugar and nucleotide sugar metabolism in Pseudomonas putida
Subsystem of Nogales2020 - Genome-scale metabolic network of Pseudomonas putida (iJN1462) (BioModels BIOMD0000001093), a genome-scale metabolic model of Pseudomonas putida. It holds 12 reactions and 14 genes.
The model assigns no subsystems; reactions are grouped by the KEGG pathway of their KEGG reaction, so a group may be only a fragment of its pathway.

reaction | equation | compartment | EC | gene rule | PMID
UTP-glucose-1-phosphate uridylyltransferase (irreversible) | D-Glucose 1-phosphate + H+ + UTP → Diphosphate + UDPglucose | cytosol | 2.7.7.9, 2.7.7.64 | galU | -
UDPglucose 4-epimerase | UDPglucose ⇌ UDPgalactose | cytosol | 5.1.3.2 | galE or PP_0551 or wbpV | -
Glucose-1-phosphate adenylyltransferase | ATP + D-Glucose 1-phosphate + H+ → ADPglucose + Diphosphate | cytosol | 2.7.7.27 | - | -
Mannose-1-phosphate guanylyltransferase (GDP) | GDP + H+ + D-Mannose 1-phosphate → GDP-D-mannose + Phosphate | cytosol | 2.7.7.22 | algA or PP_1776 | -
GDP-D-mannose dehydratase | GDP-D-mannose → GDP-4-dehydro-6-deoxy-D-mannose + H2O | cytosol | 4.2.1.47 | gmd | -
Phosphoglucosamine mutase | D-Glucosamine 1-phosphate ⇌ D-Glucosamine 6-phosphate | cytosol | 5.4.2.10 | glmM or algC | -
Phosphomannomutase | D-Mannose 1-phosphate ⇌ D-Mannose 6-phosphate | cytosol | 5.4.2.8 | cpsG or algC | -
Mannose-6-phosphate isomerase | D-Mannose 6-phosphate ⇌ D-Fructose 6-phosphate | cytosol | 5.3.1.8 | algA or PP_1776 | -
UDP-N-acetylglucosamine 2-epimerase | UDP-N-acetyl-D-glucosamine ⇌ UDP-N-acetyl-D-mannosamine | cytosol | 5.1.3.14 | rffE | -
UDP-N-acetylglucosamine 1-carboxyvinyltransferase | Phosphoenolpyruvate + UDP-N-acetyl-D-glucosamine → Phosphate + UDP-N-acetyl-3-O-(1-carboxyvinyl)-D-glucosamine | cytosol | 2.5.1.7 | murA | -
UDP-N-acetylenolpyruvoylglucosamine reductase | H+ + Nicotinamide adenine dinucleotide phosphate - reduced + UDP-N-acetyl-3-O-(1-carboxyvinyl)-D-glucosamine → Nicotinamide adenine dinucleotide phosphate + UDP-N-acetylmuramate | cytosol | 1.3.1.98 | murB or glcD | -
Mannose 1 phosphate guanylyltransferase | GTP + H+ + D-Mannose 1-phosphate → GDP-D-mannose + Diphosphate | cytosol | 2.7.7.13 | algA or PP_1776 | -

Genes: galU, gmd, algA, PP_1776, glmM, algC, cpsG, rffE, murA, murB, glcD, galE, PP_0551, wbpV